N6AMT1-TRM112 methyltransferase complex
Type: complex
Organism: Homo sapiens
Identifier: SIGNOR-C661
Members: N6AMT1, TRMT112

Curated causal relations that act on it:
N6AMT1 (Methyltransferase HEMK2) is a component of N6AMT1-TRM112 methyltransferase complex (complex).
  Evidence (PMID 34948388; Homo sapiens): Methylation is an essential epigenetic modification mainly catalysed by S-Adenosyl methionine-dependent methyltransferases (MTases). Several MTases require a cofactor for their metabolic stability and enzymatic activity. TRMT112 is a small evolutionary conserved protein that acts as a co-factor and activator for different MTases involved in rRNA, tRNA and protein methylation. Using a SILAC screen, we pulled down seven methyltransferases-N6AMT1, WBSCR22, METTL5, ALKBH8, THUMPD2, THUMPD3 and TRMT11-as interaction partners of TRMT112. We showed that TRMT112 stabilises all seven MTases in cells.

TRMT112 (Multifunctional methyltransferase subunit TRM112-like protein) is a component of N6AMT1-TRM112 methyltransferase complex (complex).
  Evidence (PMID 34948388; Homo sapiens): Methylation is an essential epigenetic modification mainly catalysed by S-Adenosyl methionine-dependent methyltransferases (MTases). Several MTases require a cofactor for their metabolic stability and enzymatic activity. TRMT112 is a small evolutionary conserved protein that acts as a co-factor and activator for different MTases involved in rRNA, tRNA and protein methylation. Using a SILAC screen, we pulled down seven methyltransferases-N6AMT1, WBSCR22, METTL5, ALKBH8, THUMPD2, THUMPD3 and TRMT11-as interaction partners of TRMT112. We showed that TRMT112 stabilises all seven MTases in cells.